SCNN1B
Type: protein
Organism: Homo sapiens
Identifier: P51168
Protein name: Epithelial sodium channel subunit beta

Targets:
1. SCNN1B up-regulates the activity of CACNA1H by binding. PMID 30736831
2. SCNN1B up-regulates the quantity of sodium(1+) (chemical) by relocalization. PMID 26772908